α-tocopherol degradation

4 reactions in ModelSEED biochemistry, ordered through shared intermediates.

1. alpha-tocopherol omega-hydroxylase (rxn21302): NADPH + O2 + H+ + Vitamin E => H2O + NADP + 13'-OH-alpha-tocopherol. EC 1.14.13.30
2. RXN-11004.c (rxn21304): 13'-OH-alpha-tocopherol => 5'-alpha-CMBHC
3. RXN-11005.c (rxn21305): 5'-alpha-CMBHC => alpha-CEHC
4. unnamed reaction (rxn44021): O2 + Vitamin E + Reduced flavin <=> H2O + H+ + Flavin + 13'-OH-alpha-tocopherol. EC 1.14.14.94

Classes: Degradation/Utilization/Assimilation-Other; Degradation/Utilization/Assimilation